In monocytes/macrophages and adipocytes, SIRT1 deacetylates NFKB(p65), resulting in reduced expression of inflammatory mediators such as TNFA and MCP-1
Sirtuins and Type 2 Diabetes: Role in Inflammation, Oxidative Stress, and Mitochondrial Function. Munehiro Kitada, et al. Front Endocrinol (Lausanne). 2019;10:187. PMC6445872, F2

(A) In monocytes/macrophages and adipocytes, SIRT1 deacetylates NF-κB(p65), resulting in reduced expression of inflammatory mediators such as TNF-α and MCP-1. SIRT1 inactivation also induces inflammation through the phosphorylation of the NF-κB pathway via impaired autophagy, which is associated with activation of mammalian target of rapamycin (mTOR) and reduced activation of AMP-activated kinase (AMPK). (B) In adipocytes, SIRT1 deacetylates nuclear factor-κB p65 subunit [NF-κB(p65)], resulting in reduced expression of inflammatory mediators such as tumor necrosis factor-α (TNF-α) and chemoattractant protein-1 (MCP-1), and decreased polarization to M1 macrophages and infiltration to adipose tissue. SIRT also induces polarization to M2 macrophages through increased expression of interleukin-4 (IL-4) expression via deacetylation of nuclear factor of activated T-cells 1 (NFATc1). (C) In skeletal muscle, SIRT1 increases mitochondrial biogenesis and fatty acid oxidation through acetylation and activation of the peroxisome proliferator-activated receptor (PPAR)-γ coactivator-1α (PGC-1α). Under conditions of insulin resistance, diabetes, obesity, or aging, mitochondrial oxidative capacity is decreased, contributing to the generation of reactive oxygen species (ROS) in mitochondria. Hyperglycemia, free fatty acids (FFAs) and TNF-α stimulate ROS production from the mitochondria, and increased levels of ROS lead to the serine-phosphorylation of insulin receptor substrate-1 (IRS-1), resulting in reduced insulin signaling. However, SIRT1 interacts with phosphoinositide 3-kinase (PI3K), leading to activation of insulin signaling. Additionally, SIRT1 activates PGC-1α transcriptional activity to induce mitochondrial biogenesis and the induction of antioxidative enzymes, which can inhibit the generation of ROS by mitochondria. Expression of glucose transporter 4 (GLUT4) is enhanced through deacetylation of PGC-1α by SIRT1. Moreover, SIRT1 activates peroxisome proliferator-activated receptor-α (PPAR-α), which induces fatty acid oxidation. (D) SIRT1 deacetylates Forkhead box protein O1 (FOXO1) and enhances its interaction with CCAAT/enhancer binding protein α (C/EBPα), resulting in the enhanced transcription of adiponectin in adipocytes. In skeletal muscle, adiponectin is involved in the regulation of Ca2+signaling and PGC-1α expression through calcium/calmodulin-dependent protein kinase kinase (CaMKK) and calcium/calmodulin-dependent protein kinase (CaMK) activation. Adiponectin activates SIRT1 through AMPK activation, thereby deacetylating PGC-1α and resulting in mitochondrial biogenesis, increased fatty acid oxidation, and oxidative phosphorylation.

Text mining of the figure suggests these Homo sapiens genes: MTOR, SIRT1, IRS1, CA1
